# NUP98
Organism: Homo sapiens
Source: CancerGeneCensus, translocation partner

Members (15):
- DDX10, HOXA11, HOXA13, HOXC11, HOXC13, HOXD11, HOXD13, KDM5A, NSD1, NSD3, PRRX1, PSIP1, RAP1GDS1, SETBP1, TOP1